Text mining of the figure suggests these Homo sapiens genes: RNF217, EPO, SLC39A14
Text mining of the figure suggests these Mus musculus genes: Rnf217, Epo, Slc39a14

Caption: After intake of iron, Fe3+ is reduced by dcytb and then transported into enterocyte through DMT1. Dietary heme is absorpbed by unknown mechanism and degraded in enterocyte by HO-1. Once exported by FPN, Fe3+ binds to transferrin (diferric transferrin, TF-Fe2), travels to tissues, and largely utilized in new red blood cells. Macrophage degraded senescent RBCs to recycle iron. Once needed, EPO, released by kidney, promotes erythropoiesis by HIF signaling pathway. The iron utilization of erythroid marrow and its recycling by macrophages represent the major iron circulation. Excess iron can be stored in hepatocytes through TFR1-mediated TF-Fe2 or SLC39A14-participated non-transferrin-bound iron (NTBI). The release of iron from enterocyte, red blood cells, and macrophages is precisely controlled by FPN, the body’s sole iron exporter, to maintain a relatively stable iron level. The peptide hepcidin, the master regulator of systemic iron homeostasis, is a circulating hormone synthesized by the liver. Recently, we identified RNF217 as a novel E3 ligase for mediating FPN degradation. Dcytb, duodenal cytochrome b; DMT1, divalent metal transporter 1; EPO, erythropoietin; FPN, ferroportin; TFR1, transferrin receptor 1; HO-1, heme oxygenase 1; HIF, hypoxia induced factor; RBCs, red blood cells; NTBI, non-transferrin-bound iron.
Paper: The multifaceted role of ferroptosis in liver disease. Junyi Chen, et al. Cell Death Differ. 2022 Mar;29(3):467-480. PMC8901678, F2
Pathway figure: Systemic iron homeostasis
